rubredoxin---NAD(P)+ reductase
EC 1.18.1.4
Class: Oxidoreductases > Acting on iron-sulfur proteins as donors > With NAD+ or NADP+ as acceptor
Systematic name: rubredoxin:NAD(P)+ oxidoreductase
Also called: rubredoxin-nicotinamide adenine dinucleotide (phosphate) reductase; rubredoxin-nicotinamide adenine; dinucleotide phosphate reductase; NAD(P)+-rubredoxin oxidoreductase; NAD(P)H-rubredoxin oxidoreductase

Reaction
- 2 reduced rubredoxin + NAD(P)+ + H+ = 2 oxidized rubredoxin + NAD(P)H

Reactions in KEGG
- 2 Reduced rubredoxin + NAD+ + H+ <=> 2 Oxidized rubredoxin + NADH (R02000)
- 2 Reduced rubredoxin + NADP+ + H+ <=> 2 Oxidized rubredoxin + NADPH (R02002)

Substrates
- reduced rubredoxin; NAD+; NADP+; H+

Products
- oxidized rubredoxin; NADH; NADPH

Pathways
- Fatty acid degradation (map00071)

Comment
- The enzyme from Pyrococcus furiosus requires FAD. It reduces a number of electron carriers, including benzyl viologen, menadione and 2,6-dichloroindophenol, but rubredoxin is the most efficient. Ferredoxin is not utilized.

Orthologs
- rubredoxin---NAD(P)+ reductase (nroR, K00530)

History
- EC 1.18.1.4 created 1984, modified 2001, modified 2011

References
- Petitdemange H et al. Detection of NAD(P)H--rubredoxin oxidoreductases in Clostridia. Anal Biochem 116:564-70 (1981) PMID:6274224
- Ma K and Adams MW. A hyperactive NAD(P)H:Rubredoxin oxidoreductase from the hyperthermophilic archaeon Pyrococcus furiosus. J Bacteriol 181:5530-3 (1999) PMID:10464233
